Relations of Homo sapiens CD247 in Comparative Toxicogenomics Database, through Pathway Commons
This database curates links between chemicals and genes. Its gene-to-gene pairs are inferred by rule, often only because both genes are linked to the same chemical, so the cited papers may not show a direct effect.

CD247 changes the state of BGLAP [PMID 12898515, 17293108, 24792400]; BID [PMID 22615136, 24792400]; CAMP [PMID 15985530, 24792400]; CD14 [PMID 18495781, 24792400]; CDK4 [PMID 16322758, 24792400]; CDKN1B [PMID 16322758, 24792400]; COMT [PMID 24792400, 27450565]; CSF2 [PMID 24792400, 25773153]; CTNNB1 [PMID 16051482, 24792400]; CXCL8 [PMID 12753408, 24792400]; CYP1A1 [PMID 22837390, 24792400]; CYP24A1 [PMID 15647825, 15919092, 15992766, 19244278, 20206692, 20371703 and 2 more]; CYP7A1 [PMID 19106115, 20371703, 24792400]; GC [PMID 8370586, 24792400]; HNF4A [PMID 19106115, 20371703, 24792400]; IL1B [PMID 19186073, 24792400, 26091108]; IL2 [PMID 3093070, 8726661, 24792400]; IL6 [PMID 12753408, 24792400]; ITGAM [PMID 18495781, 24792400]; KLK3 [PMID 9231780, 24792400]; MED1 [PMID 15919092, 24792400]; MZF1 [PMID 18495781, 24792400]; NCOA1 [PMID 15489543, 15578590, 15647825, 20371703, 21917910, 22466564 and 2 more]; NCOA2 [PMID 15578590, 19106115, 20371703, 24792400, 25279795]; NCOA3 [PMID 15578590, 15919092, 24792400].
CD247 changes the state of NCOR1 [PMID 19106115, 20371703, 22466564, 24792400]; NCOR2 [PMID 19106115, 20371703, 21917910, 22466564, 24792400]; PPARGC1A [PMID 15908514, 19106115, 20371703, 24792400]; PTH [PMID 16221703, 16316325, 21350317, 24792400]; PTK2 [PMID 1883394, 8125934, 9846481, 10583594, 10677043, 11287959 and 13 more]; RUNX2 [PMID 17293108, 24792400]; RXRA [PMID 15578590, 15647825, 15919092, 15992766, 16204233, 19244278 and 6 more]; SLC30A10 [PMID 24792400, 27107558]; TNF [PMID 19186073, 20089671, 24792400]; TNPO1 [PMID 10843682, 24792400]; TRPV6 [PMID 17293108, 24792400]; TXNIP [PMID 10843682, 24792400]; VDR [PMID 7530193, 9525346, 10470102, 10799658, 10875257, 10927029 and 49 more].
CD247 controls expression of VDR.
CD247 controls production of calcitriol [PMID 24792400].
CD247 is affected by 2,3,7,8-tetrachlorodibenzodioxine [PMID 21296121]; Aflatoxin B2 alpha [PMID 30157460]; Arsenic [PMID 18414638]; CGP 52608 [PMID 28238834]; Licochalcone B [PMID 33647349]; S-(1,2-dichlorovinyl)-L-cysteine [PMID 35811015]; aflatoxin B1 [PMID 30157460]; all-trans-retinoic acid [PMID 23724009]; benzene [PMID 22214187]; butanal [PMID 26079696]; calcidiol [PMID 24792400]; calcitriol [PMID 24792400]; fulvestrant [PMID 31601247]; isotretinoin [PMID 20436886]; ketoconazole [PMID 24792400]; lipopolysaccharide [PMID 35811015]; methotrexate [PMID 17400583, 24449571]; nickel atom [PMID 25583101]; paracetamol [PMID 26690555, 29067470]; sodium arsenite [PMID 25199682]; valproic acid [PMID 29154799].
CD247 is in a complex with CD3D [PMID 14681455, 15343367, 29789755, 31461748]; CD3E [PMID 14681455, 15343367, 16418397, 23348415, 28920588, 29789755 and 2 more]; CD3G [PMID 14681455, 15343367, 16418397, 23348415, 28920588, 29789755 and 2 more]; RORA.